Hedgehog signalling in the tumourigenesis and metastasis of osteosarcoma, and its potential value in the clinical therapy of osteosarcoma
Hedgehog signalling in the tumourigenesis and metastasis of osteosarcoma, and its potential value in the clinical therapy of osteosarcoma. Zhihong Yao, et al. Cell Death Dis. 2018 Jun;9(6):701. PMC5999604, Fig. 3

The Hh pathway is constitutively active in various human cancers. Effective inhibitors of the Hh signalling pathway are used to suppress the inappropriate activation of the Hh pathway, which is beneficial and can be used for clinical therapies of human cancer. In this figure, we have summarised some factors, such as kinases, transcriptional factors, glycoproteins and proapoptotic or anti-apoptotic factors, that are involved in the abnormal activation of Hh signalling. Receptor of activated kinase 1 (RACK1), the Rab family of GTPases (Rab23), NIMA-related expressed kinase 2A (Nek2A), galectin-1 (Gal-1), beta1,4-galactosyltransferase 1 (beta1,4-Gal-T1), nucleolar and spindle-associated protein 1 (NUSAP1), Mastermind-like 1 (Maml1), Beta1 integrin (ITGB1), growth arrest-specific gene 1 (Gas1), Forkhead box C1 (FOXC1) and ribosomal protein S3 (RPS3)

Automatic matches of the figure's words to Homo sapiens gene names (unchecked): TUG1, RACK1, ITGB1, SHH, RAB23, LMNA, IHH, FOXC1, DHH, MIR1271, SKI, B4GALT1, KIF7, SUFU, GLI2, GLI3, GLI1, SMO, PTCH1, PTCH2, BOC, NUSAP1, AURKA, OSR1
